Text mining of the figure suggests these Homo sapiens genes: SARDH, BHMT, DMGDH

Caption: The GBT demethylation pathway and associated metabolic pathways. Shaded squares represent the MID, which is the proportion of a given metabolite that was in the isotopologue shown, where red atoms in molecular structures indicate 13C or 15N derived from GBT. For each molecule, the top row represents the northern experiment and the bottom row represents the southern experiment, with the initial in situ conditions as the first square and the final timepoint as the last square. Molecules in grey were not detected in our data but we infer their presence based on the downstream metabolites. Dashed arrows are known metabolic pathways that we did not see evidence for in our isotope‐enriched metabolomics data. The listed amino acids are those which increased in their relative isotopologue abundance in the THAAs in the southern experiment. DMSP, β‐alanine betaine and trigonelline are compounds that are methylated through SAM‐dependent methyltransferases and had significant increases in their 13C isotopologues. The pie charts show the proportion of organisms transcribing the genes associated with the demethylation pathway in this region in spring 2016: GBT to dimethylglycine (betaine‐homocysteine methyl‐transferase, bhmt, or glycine betaine oxidase, gbcAB), dimethylglycine to sarcosine (dimethylglycine dehydrogenase, dmgdh, or dimethylglycine oxidase, dmg), sarcosine to glycine (sarcosine dehydrogenase, sardh, monomeric sarcosine oxidase, msox, or tetrameric sarcosine oxidase, soxBDAG with soxA and soxB homologues displayed here). Pie charts show an average across the five stations in the NPTZ, with the exception of gbcA which was only detected at three stations. ‘Other alphaproteobacteria’ includes non‐Roseobacter Rhodobacterales, Rhizobiales and Sphingomonadales.
Paper: Glycine betaine uptake and metabolism in marine microbial communities. Angela K. Boysen, et al. Environ Microbiol. 2022 May;24(5):2380-2403. PMC9321204, F4
Pathway figure: Glycine betaine uptake and metabolism in marine microbial communities
